MNXR202240: L-fucono-1,5-lactonase

Reaction: H(+) (MNXM1) + L-xylonate (MNXM8831) = L-xylono-1,4-lactone (MNXM4031) + H2O (WATER)
Mass and charge balanced.
Compounds:
- H(+) (MNXM1; mnx:PROTON), H, charge 1, SMILES [H+]
- L-xylonate (MNXM8831; chebi:28146), C5H9O6, charge -1, SMILES O=C([O-])[C@@H](O)[C@H](O)[C@@H](O)CO
- L-xylono-1,4-lactone (MNXM4031; chebi:18118), C5H8O5, charge 0, SMILES O=C1O[C@@H](CO)[C@@H](O)[C@@H]1O
- H2O (WATER; mnx:WATER), H2O, charge 0, SMILES [H]O[H]
EC numbers: 3.1.1.120 (L-fucono-1,5-lactonase)

The same reaction in each source database:
- Rhea 75227: L-xylono-1,4-lactone + H2O = L-xylonate + H(+)
